cep128 (ZFIN:ZDB-GENE-070410-34)
Organism: Danio rerio
Type: Gene Ontology causal activity model

Annotated activities:
- cep128 has no recorded molecular function [no data found: GO_REF:0000015]
- cep128 acts causally upstream of or within liver development [mutant phenotype: PMID 29514088]
- cep128 acts causally upstream of or within heart development [mutant phenotype: PMID 29514088]
- cep128 acts causally upstream of or within pancreas development [mutant phenotype: PMID 29514088]
Other statements:
- cep128 has no recorded location [no data found: GO_REF:0000015]